Methoxychlor
Ovis aries, Comparative Toxicogenomics Database, MeSH D008731

Methoxychlor results in decreased expression of mRNA:
- GNRH1 (PMID 20621667)
